Type: complex
Organism: Homo sapiens

Targets:
[this complex] up-regulates the activity of RNA Polymerase III (complex) by relocalization. PMID 9308965

Regulator: TFIIIC
Identifier: SIGNOR-C392
Members: GTF3C1, GTF3C2, GTF3C6, GTF3C4, GTF3C5, GTF3C3